12-ethyl-8-propyl-3-vinylbacteriochlorophyllide d (cpd41743) in ModelSEED biochemistry

formula C35H35MgN4O3, charge -1; SMILES C=Cc1c(C)c2[n]3c1=CC1=[N+]4C(=Cc5c(CC)c6c7[n]5[Mg-2]34[N+]3=C(C=2)[C@@H](C)[C@H](CCC(=O)[O-])C3=C7CC6=O)C(CCC)=C1C; InChIKey YWMYPGBGGOSRND-RQCFXMQWSA-N

Synonyms: {3-[(3S,4S)-9-ethenyl-18-ethyl-4,8,13-trimethyl-20-oxo-14-propylphorbin-3-yl-kappa(4)N(23),N(24),N(25),N(26)]propanoato(3-)}magnesate(1-)

ChEBI 90966

Formed in:
- S-Adenosyl-L-methionine + 8,12-diethyl-3-vinylbacteriochlorophyllide d <=> S-Adenosyl-homocysteine + H+ + 12-ethyl-8-propyl-3-vinylbacteriochlorophyllide d (rxn52757)
Consumed in:
- S-Adenosyl-L-methionine + 12-ethyl-8-propyl-3-vinylbacteriochlorophyllide d <=> S-Adenosyl-homocysteine + H+ + 12-ethyl-8-isobutyl-3-vinylbacteriochlorophyllide d (rxn52758)